RHEA:59884: L-lysine + chloride + 2-oxoglutarate + O2 + H(+) = 4-chloro-L-lysine + succinate + CO2 + H2O

Left side:
- L-lysine [L-lysinium(1+)]: CHEBI:32551; formula C6H15N2O2, charge 1; SMILES [NH3+]CCCC[C@H]([NH3+])C(=O)[O-]
- chloride: CHEBI:17996; formula Cl, charge -1; SMILES [Cl-]
- 2-oxoglutarate [2-oxoglutarate(2−)]: CHEBI:16810; formula C5H4O5, charge -2; SMILES O=C([O-])CCC(=O)C(=O)[O-]
- O2 [dioxygen]: CHEBI:15379; formula O2, charge 0; SMILES O=O
- H(+) [hydron]: CHEBI:15378; formula H, charge 1; SMILES [H+]
Right side:
- 4-chloro-L-lysine [4-chloro-L-lysinium]: CHEBI:143276; formula C6H14ClN2O2, charge 1; SMILES [NH3+]CCC(Cl)C[C@H]([NH3+])C(=O)[O-]
- succinate [succinate(2−)]: CHEBI:30031; formula C4H4O4, charge -2; SMILES O=C([O-])CCC(=O)[O-]
- CO2 [carbon dioxide]: CHEBI:16526; formula CO2, charge 0; SMILES O=C=O
- H2O [water]: CHEBI:15377; formula H2O, charge 0; SMILES O
Reaction SMILES (left to right): [NH3+]CCCC[C@H]([NH3+])C(=O)[O-].[Cl-].O=C([O-])CCC(=O)C(=O)[O-].O=O.[H+]>>[NH3+]CCC(Cl)C[C@H]([NH3+])C(=O)[O-].O=C([O-])CCC(=O)[O-].O=C=O.[H]O[H]
Status: approved, chemically balanced.
Gene Ontology function: GO:0062147 L-lysine 4-chlorinase activity
Cross-references: KEGG R12407

Enzymes curated in Swiss-Prot (1 proteins, 1 organisms):
- Streptantibioticus cattleyicolor (strain ATCC 35852 / DSM 46488 / JCM 4925 / NBRC 14057 / NRRL 8057) (Streptomyces cattleya): besD, L-lysine 4-chlorinase (G8XHD5; physiological direction left-to-right; experimental; PMID:30867596)

Literature: PMID:30867596
